esmolol
Homo sapiens, Comparative Toxicogenomics Database, MeSH C036604

Esmolol results in increased expression of mRNA:
- BMP6, CXCL8, EREG, IL1A, IL1B, IL24, MET, PID1, PTGS2, SLPI, TNFAIP6 (PMID 32816093)

Esmolol results in decreased activity of protein:
- ABCB4 (PMID 28437613)

Interactions in context:
- esmolol inhibits the reaction [Nitroprusside results in increased activity of REN protein] (PMID 2569849)

Effects on cell and tissue processes:
- [esmolol co-treated with Nitroglycerin] results in decreased regulation of blood pressure, in Arteries (PMID 2900259)
- esmolol inhibits the reaction [Ketamine results in increased regulation of blood pressure], in Cardiovascular System (PMID 7717488)
- esmolol results in decreased regulation of blood pressure, in Cardiovascular System (PMID 2870082)
- esmolol results in decreased regulation of blood pressure, in Arteries (PMID 2900259)
- esmolol results in decreased regulation of blood pressure, in Blood Vessels (PMID 9576226)
- esmolol affects regulation of heart rate, in Heart (PMID 1683182)
- esmolol inhibits the reaction [Desflurane results in increased regulation of heart rate], in Cardiovascular System (PMID 7992902)
- esmolol results in decreased regulation of heart rate, in Heart (PMID 2870082, 2900259, 9576226)
